CENPJ (Homo sapiens): relations recorded in PhosphoSitePlus

CENPJ has its phosphorylation controlled by AURKA [PMID 21712546, 22617229, 23749302, 25159151, 26997271]; PLK2 [PMID 20531387]; PLK4 [PMID 20531387].